Nitrogen metabolism in Halomonas elongata (strain ATCC 33173 / DSM 2581 / NBRC 15536 / NCIMB 2198 / 1H9)

Class: Energy metabolism

Member: Glutamate synthase [NADPH] large chain, gene gltB (HELO_3753), UniProt E1V8I1, EC 1.4.1.13
  2 L-glutamate + NADP(+) = L-glutamine + 2-oxoglutarate + NADPH + H(+) [RHEA:15501] PMID:28081159
  Cofactors: [3Fe-4S] cluster, FAD, FMN
  Evidence for the pathway: by similarity
Member: Glutamate synthase [NADPH] small chain, gene gltD (HELO_3752), UniProt E1V8I0, EC 1.4.1.13
  2 L-glutamate + NADP(+) = L-glutamine + 2-oxoglutarate + NADPH + H(+) [RHEA:15501] PMID:28081159
  Cofactors: [4Fe-4S] cluster
  Function: Catalyzes the conversion of L-glutamine and 2-oxoglutarate into two molecules of L-glutamate.
  Evidence for the pathway: by similarity
